Ligand: LINGO4
Organism: Homo sapiens
Protein name: Leucine-rich repeat and immunoglobulin-like domain-containing nogo receptor-interacting protein 4

Receptors in cell-cell communication lists:
- NFASC (Neurofascin): listed by Cellinker (via LIANA), NicheNet v2